Pathway figure: Gene-network of not isolated genes selected by Net-Cox in the GSE7390 breast dataset
Paper: Cancer Markers Selection Using Network-Based Cox Regression: A Methodological and Computational Practice. Antonella Iuliano, et al. Front Physiol. 2016;7:208. PMC4911360, F14
Automatic matches of the figure's words to Homo sapiens gene names (unchecked): CCR4, FGFR2, MSH2, BCL2, IL9, ELK4

Caption: Gene-network of not isolated genes selected by Net-Cox in the GSE7390 breast dataset. Each node represents a gene and an edge between two nodes means that the two genes belongs to the same pathway. Different colors are used for different pathways. The color of each node represents the p-value of the interaction between the gene and breast cancer (Huttenhower et al., ). Genes with p > 0.10 are represented in green.
